Gpr146 mouse PMID:31778654
Organism: Mus musculus
Type: Gene Ontology causal activity model
Gene products: Gpr146

Steps, upstream to downstream:
1. activity of Gpr146 [PMID 31778654]
   is causally upstream of or within ERK1 and ERK2 cascade [PMID 31778654]

2. activity of Gpr146 [PMID 31778654]
   is causally upstream of or within lipoprotein metabolic process [PMID 31778654]

3. activity of Gpr146 [PMID 31778654]
   is causally upstream of or within step 4 (cholesterol metabolic process) [PMID 31778654]

4. cholesterol metabolic process
   occurs in: plasma [PMID 31778654]

5. activity of Gpr146 [PMID 31778654]
   is causally upstream of or within triglyceride metabolic process [PMID 31778654]